MNXR200201: reaction in the MetaNetX namespace

Reaction: formamide + Formylpyruvate = 4-formamido-2-oxobut-3-enoate + H(+) + H2O
Mass and charge balanced.
Compounds:
- formamide (MNXM1231; chebi:16397), CH3NO, charge 0, SMILES [H]C(=O)N([H])[H]
- Formylpyruvate (MNXM1370868; chebi:5159), C4H4O4, charge 0, SMILES O=CCC(=O)C(=O)O
- 4-formamido-2-oxobut-3-enoate (MNXM1559965; metacycM:CPD-26210), C5H4NO4, charge -1, SMILES O=CN/C=C/C(=O)C(=O)[O-]
- H(+) (MNXM1; mnx:PROTON), H, charge 1, SMILES [H+]
- H2O (WATER; mnx:WATER), H2O, charge 0, SMILES [H]O[H]
EC numbers: 3.5.3

The same reaction in each source database:
- MetaCyc RXN-23666: 4-formamido-2-oxobut-3-enoate + H2O => 3-formylpyruvate + formamide
